beta-pyrazolylalanine synthase
Rhea reaction RHEA:13117

Enzyme classification: EC 2.5.1.51, beta-pyrazolylalanine synthase
Equation: pyrazole + O-acetyl-L-serine = 3-(pyrazol-1-yl)-L-alanine + acetate + H(+)
Left side:
- pyrazole [1H-pyrazole]: CHEBI:17241; formula C3H4N2, charge 0; SMILES c1cn[nH]c1
- O-acetyl-L-serine [O-acetyl-L-serine zwitterion]: CHEBI:58340; formula C5H9NO4, charge 0; SMILES CC(=O)OC[C@H]([NH3+])C(=O)[O-]
Right side:
- 3-(pyrazol-1-yl)-L-alanine [3-(pyrazol-1-yl)-L-alanine zwitterion]: CHEBI:57747; formula C6H9N3O2, charge 0; SMILES [NH3+][C@@H](Cn1cccn1)C(=O)[O-]
- acetate: CHEBI:30089; formula C2H3O2, charge -1; SMILES CC(=O)[O-]
- H(+) [hydron]: CHEBI:15378; formula H, charge 1; SMILES [H+]
Reaction SMILES (left to right): C1=CNN=C1.CC(=O)OC[C@H]([NH3+])C(=O)[O-]>>[NH3+][C@@H](CN1C=CC=N1)C(=O)[O-].CC(=O)[O-].[H+]
Status: approved, chemically balanced.
Gene Ontology function: GO:0047458 beta-pyrazolylalanine synthase activity
Cross-references: MetaCyc 2.5.1.51-RXN; KEGG R03134

Enzymes curated in Swiss-Prot (1 proteins, 1 organisms):
- Citrullus lanatus (Watermelon) (Citrullus vulgaris): Cysteine synthase (Q43317; experimental; PMID:8280125, PMID:9013806)

Literature: PMID:8280125
